# HSF4 (heat shock transcription factor 4)

Organism: Homo sapiens
Source: OmniPath curated transcription factor targets

Targets, with the resources that list them (4):
- DNASE2B (deoxyribonuclease 2 beta): CollecTRI, DoRothEA, ExTRI, NTNU.Curated, SIGNOR, TRRUST; PMID 23507146
- HIF1A (hypoxia inducible factor 1 subunit alpha): CollecTRI, DoRothEA, ExTRI, NTNU.Curated, TRRUST; PMID 21258402
- CRYGC (crystallin gamma C): CollecTRI, DoRothEA, ExTRI, NTNU.Curated, TRRUST; PMID 19250318
- RAD51 (RAD51 recombinase): CollecTRI, DoRothEA, ExTRI, NTNU.Curated, TRRUST; PMID 22587838
